Caption: V-ATPase is important in salt detoxification during hyperosmotic stress. The HOG MAPK signaling pathway and the V-ATPase act in parallel pathways to mitigate osmotic shock during salt stress. Activation of the HOG pathway leads to changes in gene expression that promote production of glycerol, an osmoprotectant. The HOG pathway also activates transporters at the plasma membrane, resulting in the extrusion of NaCl into the extracellular space. On the other hand, the V-ATPase becomes activated in response to salt stress, and higher activation of the enzyme is required for the activity of vacuolar cation transporters that recruit excess sodium ions into the vacuolar lumen.
Paper: Vacuolar H+-ATPase Works in Parallel with the HOG Pathway To Adapt Saccharomyces cerevisiae Cells to Osmotic Stress. Sheena Claire Li, et al. Eukaryot Cell. 2012 Mar;11(3):282-291. PMC3294445, F8
Pathway figure: V-ATPase is important in salt detoxification during hyperosmotic stress
